An enzyme class
Reactions measured:
- O2 + Benzene-1,2,4-triol <-> 2-Maleylacetate
- O2 + Benzene-1,2,4-triol <-> 3-Hydroxy-cis,cis-muconate

EC 1.13.11.37, hydroxyquinol 1,2-dioxygenase (SABIO-RK enzyme)
Other names: benzene-1,2,4-triol:oxygen 1,2-oxidoreductase (decyclizing); hydroxyquinol dioxygenase
Class: Oxidoreductases > Acting on single donors with incorporation of molecular oxygen > With incorporation of two atoms of oxygen